3-Carbamoyl-2-phenylpropionaldehyde <=> Atropaldehyde + CO2 + Ammonia
KEGG reaction R08308

[Equation]
3-Carbamoyl-2-phenylpropionaldehyde <=> Atropaldehyde + CO2 + Ammonia

[Compounds]
  CO2 (C00011, CO2)
  Ammonia (C00014, NH3)
  3-Carbamoyl-2-phenylpropionaldehyde (C16587, C10H11NO3)
  Atropaldehyde (C16592, C9H8O)

[Substrate-product pairs]
  3-Carbamoyl-2-phenylpropionaldehyde / Atropaldehyde (RC02270)

[Comment]
  unclear reaction
